Reaction: NADH + H+ + O2 + Phenylpropanoate <-> NAD+ + cis-3-(Carboxy-ethyl)-3,5-cyclo-hexadiene-1,2-diol (SABIO-RK)